BUD31: innate immunity interactions
Curated in InnateDB. Organism: Homo sapiens.

- APP interacts with BUD31 (physical association). protein array, PMID 21832049
- BMI1 interacts with BUD31 (physical association). coimmunoprecipitation, epithelial cell, prostate gland, PMID 24457600; affinity chromatography technology, PMID 24457600
- BUD31 interacts with CEBPD (physical association; BUD31 dna). chromatin immunoprecipitation array, keratinocyte, breast, PMID 21072181